2,3-dihydroxy-3-methylbutanoyl-[PCP1 domain within HctE NRPS] (cpd48483) in ModelSEED biochemistry

formula C19H34N3O11PR2S, charge 0; SMILES *[NH2+][C@@H](COP(=O)([O-])OCC(C)(C)[C@@H](O)C(=O)NCCC(=O)NCCSC(=O)C(O)C(C)(C)O)C(*)=O

MetaCyc 3-OH-3-Me-2-hydroxybutanoyl-HctE-PCP1-Domain

Formed in:
- O2 + 2 H+ + 2 Reduced-ferredoxins + 3-methyl-2-hydroxybutanoyl-[PCP1 domain within HctE NRPS] <=> H2O + 2 Oxidized-ferredoxins + 2,3-dihydroxy-3-methylbutanoyl-[PCP1 domain within HctE NRPS] (rxn57699)
Consumed in:
- 2,3-dihydroxy-3-methylbutanoyl-[PCP1 domain within HctE NRPS] + a 7,7-dichloro-3-hydroxyl-2-methyloctanoyl-[acp domain within HctD PKS] <=> a holo acp domain within [HctD PKS] + 2-[(7,7-dichloro-3-hydroxy-2-methyloctanoyl)oxy]-3-hydroxy-3-methylbutanoyl-[PCP1 domain within HctE NRPS] (rxn57978)